Regulon: GltR regulon
Organism: Bacillus subtilis subsp. subtilis str. 168
Source: RegPrecise 3
Regulator type: Transcription factor
Regulation mode: repressor (activator)
Size: 2 genes in 2 operons
Method: comparative genomics reconstruction; positions are relative to the first gene's start codon
Biological process: unknown
Regulator family: LysR
Regulator locus tag: BSU26670
Regulog: GltR - Bacillales

Regulated operons:
- yrpB. Site: GACATCTCAAAATCAGATATC at -241 (score 5.8). Genes: yrpB (BSU26800): Probable nitronate monooxygenase (EC 1.13.12.16).
- gltR. Site: GACATCTCAAAATCAGATATC at -37 (score 5.8). Genes: gltR (BSU26670): Transcriptional regulator, LysR family.
